MAP4K5 (mitogen-activated protein kinase kinase kinase kinase 5)
Signalling relations curated in SPIKE. Organism: Homo sapiens.

- Interacts with: CRKL (Y2H) [PMID 17145710]; ZNF440 (Y2H) [PMID 20936779]; TANK (IP) [PMID 16189514]; TRAF2 (IP) [PMID 16713569]; HCK (Y2H) [PMID 20936779]; FYN [PMID 17474147]; NCK1 [PMID 17474147]; COPS5 (Y2H) [PMID 20936779]; CRK (IP) [PMID 16713569]; GRB2 (Y2H) [PMID 17145710]